# solute carrier family 24 (sodium/potassium/calcium exchanger), member 5
KEGG ortholog K13753
Symbol: SLC24A5, NCKX5

## Genes in model organisms
Homo sapiens (human): SLC24A5
Rattus norvegicus (rat): Slc24a5
